Organism: Rhizobiales
Source: RegPrecise 3
Regulator type: Transcription factor
Genomes: Agrobacterium tumefaciens str. C58 (Cereon) (7 genes); Rhizobium leguminosarum bv. viciae 3841 (7 genes); Sinorhizobium meliloti 1021 (4 genes); Rhizobium etli CFN 42 (7 genes)
Most common sites: CTGATTAAACGTTTAATCAG, CTGATTAAACGATTAATCAA, CAGCTTAATCGTTTAATCAT, CTGATTAAACGATTAATCAG

Regulated gene orthologs, most conserved first:
- aduR (Predicted transcriptional regulator for adenosine utilization, LacI family): 4 of 4 genomes (Atu4420, RL3877, SMb21272, RHE_CH03414)
- aduA (Predicted adenosine ABC transporter, substrate-binding protein): 4 of 4 genomes (Atu4421, RL3878, SMb21273, RHE_CH03415)
- aduB (Predicted adenosine ABC transporter, permease component 1): 4 of 4 genomes (Atu4422, RL3879, SMb21274, RHE_CH03416)
- aduC (Predicted adenosine ABC transporter, permease component 2): 4 of 4 genomes (Atu4423, RL3880, SMb21275, RHE_CH03417)
- aduD (Predicted adenosine ABC transporter, ATP-binding protein): 3 of 4 genomes (Atu4424, RL3881, RHE_CH03418)
- aduH (putative Adenosine hydrolase (EC 3.2.2.1)): 3 of 4 genomes (Atu4425, RL3882, RHE_CH03419)
- ade (Adenine deaminase (EC 3.5.4.2)): 3 of 4 genomes (Atu4426, RL3883, RHE_CH03420)

Regulog: AduR - Rhizobiales
Biological process: Adenosine utilization
Effector: Adenosine
Regulator family: LacI
